Pathway figure: Signaling pathway of SFN in U251MG cells
Paper: Sulforaphane induces apoptosis and inhibits invasion in U251MG glioblastoma cells. Zhen Zhang, et al. Springerplus. 2016;5:235. PMC4771656, F7
Text mining of the figure suggests these Homo sapiens genes: SFN, CDH1, BAD, BCL2, BAX
